plant 3beta-hydroxysteroid-4alpha-carboxylate 3-dehydrogenase (decarboxylating)
Rhea reaction RHEA:59016

Enzyme classification: EC 1.1.1.418, plant 3beta-hydroxysteroid-4alpha-carboxylate 3-dehydrogenase (decarboxylating)
Equation: 4alpha-carboxy-4beta,14alpha-dimethyl-9beta,19-cyclo-5alpha-ergost-24(24(1))-en-3beta-ol + NAD(+) = cycloeucalenone + CO2 + NADH
Left side:
- 4alpha-carboxy-4beta,14alpha-dimethyl-9beta,19-cyclo-5alpha-ergost-24(24(1))-en-3beta-ol [4α-carboxy-4β,14α-dimethyl-9β,19-cyclo-5α-ergost-24(241)-en-3β-ol(1−)]: CHEBI:142916; formula C31H49O3, charge -1; SMILES C=C(CC[C@@H](C)[C@H]1CC[C@@]2(C)[C@@H]3CC[C@H]4[C@](C)(C(=O)[O-])[C@@H](O)CC[C@@]45C[C@@]35CC[C@]12C)C(C)C
- NAD(+) [NAD(1−)]: CHEBI:57540; formula C21H26N7O14P2, charge -1; SMILES NC(=O)c1ccc[n+]([C@@H]2O[C@H](COP(=O)([O-])OP(=O)([O-])OC[C@H]3O[C@@H](n4cnc5c(N)ncnc54)[C@H](O)[C@@H]3O)[C@@H](O)[C@H]2O)c1
Right side:
- cycloeucalenone: CHEBI:142915; formula C30H48O, charge 0; SMILES C=C(CC[C@@H](C)[C@H]1CC[C@@]2(C)[C@@H]3CC[C@H]4[C@H](C)C(=O)CC[C@@]45C[C@@]35CC[C@]12C)C(C)C
- CO2 [carbon dioxide]: CHEBI:16526; formula CO2, charge 0; SMILES O=C=O
- NADH [NADH(2−)]: CHEBI:57945; formula C21H27N7O14P2, charge -2; SMILES NC(=O)C1=CN([C@@H]2O[C@H](COP(=O)([O-])OP(=O)([O-])OC[C@H]3O[C@@H](n4cnc5c(N)ncnc54)[C@H](O)[C@@H]3O)[C@@H](O)[C@H]2O)C=CC1
Reaction SMILES (left to right): [H][C@@]12CC[C@]3([H])[C@@]4(CC[C@H](O)[C@@]3(C)C(=O)[O-])C[C@@]14CC[C@@]1(C)[C@@]2(C)CC[C@]1([H])[C@H](C)CCC(=C)C(C)C.NC(=O)C1=CC=C[N+]([C@@H]2O[C@H](COP(=O)([O-])OP(=O)([O-])OC[C@H]3O[C@@H](N4C=NC5=C4N=CN=C5N)[C@H](O)[C@@H]3O)[C@@H](O)[C@H]2O)=C1>>[H][C@@]12CC[C@@]3([H])[C@H](C)C(=O)CC[C@@]34C[C@@]14CC[C@@]1(C)[C@@]2(C)CC[C@]1([H])[C@H](C)CCC(=C)C(C)C.O=C=O.NC(=O)C1=CN([C@@H]2O[C@H](COP(=O)([O-])OP(=O)([O-])OC[C@H]3O[C@@H](N4C=NC5=C4N=CN=C5N)[C@H](O)[C@@H]3O)[C@@H](O)[C@H]2O)C=CC1
Status: approved, chemically balanced.
Gene Ontology function: GO:0102175 3-beta-hydroxysteroid dehydrogenase (NAD+)/C4-decarboxylase activity
Cross-references: MetaCyc RXN-11928
Specific form of: a 3beta-hydroxysteroid-4alpha-carboxylate + NAD(+) = a 3-oxosteroid + CO2 + NADH (RHEA:34775)

Enzymes curated in Swiss-Prot (2 proteins, 1 organisms):
- Arabidopsis thaliana (Mouse-ear cress): 3BETAHSD/D2, 3beta-hydroxysteroid-dehydrogenase/decarboxylase isoform 2 (Q67ZE1; experimental; PMID:16835224); 3BETAHSD/D1, 3beta-hydroxysteroid-dehydrogenase/decarboxylase isoform 1 (Q9FX01; experimental; PMID:16835224, PMID:19218365)

Literature: PMID:19218365, PMID:16835224
